Organism: Homo sapiens
Source: HGNC, functional category of intercellular communication
Parent category: ligand

Members (10):
- PSG1, PSG11, PSG2, PSG3, PSG4, PSG5, PSG6, PSG7, PSG8, PSG9

Category: pregnancy specific glycoprotein